F2RL2 (Homo sapiens): relations recorded in Comparative Toxicogenomics Database
Pathway Commons computed the links between genes from records about chemicals. Many just mean that two genes share a chemical or a treatment in the cited papers.

F2RL2 has its expression controlled by NOG [PMID 27188386].
F2RL2 is affected by 2-palmitoylglycerol [PMID 37199045]; 8-Br-cAMP [PMID 20147733]; CGP 52608 [PMID 28238834]; N(alpha)-methyl-L-tryptophan [PMID 31054353]; O-methyleugenol [PMID 32234424]; S-(1,2-dichlorovinyl)-L-cysteine [PMID 35811015]; Zinc deficiency [PMID 16870260]; aflatoxin B1 [PMID 27153756, 32234424]; all-trans-retinoic acid [PMID 21934132]; benzo[a]pyrene [PMID 20064835, 27901495, 32234424]; bis(2-ethylhexyl) phthalate [PMID 31163220]; bisphenol A [PMID 29275510]; cadmium atom [PMID 35301059]; calcitriol [PMID 26485663]; cisplatin [PMID 27392435]; cyclosporin A [PMID 20106945]; disodium selenite [PMID 24383545]; dorsomorphin [PMID 27188386]; doxorubicin [PMID 29803840]; entinostat [PMID 26272509, 27188386]; lead diacetate [PMID 27562236]; lipopolysaccharide [PMID 35811015]; mercury dibromide [PMID 26272509, 27188386]; methylisothiazolinone [PMID 31629900]; methylmercury chloride [PMID 28001369].
F2RL2 is affected by nickel sulfate [PMID 22714537]; p-chloromercuribenzoic acid [PMID 26272509, 27188386]; panobinostat [PMID 26272509, 27188386]; perfluorooctanoic acid [PMID 36251517]; phenethyl isothiocyanate [PMID 26678675]; phenylmercury acetate [PMID 26272509, 27188386]; progesterone [PMID 20864642, 23012394]; quercitrin [PMID 25193878]; silicon dioxide [PMID 23806026]; sodium arsenite [PMID 22714537, 37682722]; trichostatin A [PMID 24935251, 26272509, 27188386]; triclosan [PMID 30510588]; valproic acid [PMID 23179753, 24383497, 25979313, 26272509, 27188386, 28001369 and 1 more]; vorinostat [PMID 26272509, 27188386]; zinc dichloride [PMID 16870260].
F2RL2 is in a complex with RORA.